Kappa-type opioid receptor (gene OPRK1, UniProt P41145, HMDBP07856, locus 8q11.2); also called K-OR-1, KOR-1

Organism: Homo sapiens
Location: Cell membrane; Multi-pass membrane protein
General function: Involved in G-protein coupled receptor protein signaling pathway
Specific function: Inhibits neurotransmitter release by reducing calcium ion currents and increasing potassium ion conductance. Receptor for dynorphins. May play a role in arousal and regulation of autonomic and neuroendocrine functions
Domains: 7tm_1 (PF00001)

Associated metabolites:
Calcium; Codeine (PMID 17139284, 17016423, 17620111, 7885194); Tramadol (PMID 12570923); Morphine (PMID 17139284, 17016423, 9808678, 7959748, 16753266); Mirtazapine (PMID 12372565); Meperidine (PMID 17139284, 17016423); Oxycodone (PMID 17525040, 18039433, 17467904); Butorphanol (PMID 10381785, 10779697, 12127012, 12470863, 15942128, 8968334, 8746803, 7705457, 2555580, 17909753); Propoxyphene (PMID 11752352, 6151117); Pentazocine (PMID 8788445); Naltrexone (PMID 11752352, 18354714, 9040115, 17661275, 19484223); Sufentanil (PMID 8612823, 2467589); Fentanyl (PMID 18325678); Menthol (PMID 11897159, 7851817); Nalbuphine (PMID 17139284, 17016423, 8388112, 15655510, 16517095, 19403853, 15602503, 10534607, 17407276); Levorphanol (PMID 17039381); Remifentanil (PMID 19878098, 18325678); Naloxone (PMID 17305578, 17367258, 18354714); Dezocine (PMID 17139284, 17016423, 16433932, 11752352); Alvimopan (PMID 17340127, 15882122)

Pathways:
Nalbuphine Action Pathway (SMP00691)

Gene Ontology:
Component: intrinsic to membrane; integral to membrane; membrane part; cell part
Function: peptide receptor activity, g-protein coupled; peptide receptor activity; opioid receptor activity; kappa-opioid receptor activity; receptor activity; signal transducer activity; molecular transducer activity
Process: g-protein coupled receptor protein signaling pathway; cell surface receptor linked signaling pathway; signaling pathway; signaling

References:
PMID 15489334, PMID 12004055, PMID 8060324, PMID 7624359, PMID 7869844, PMID 7929306, PMID 16431922, PMID 17711303